Relations of Homo sapiens LRRD1 in Comparative Toxicogenomics Database, through Pathway Commons

LRRD1 is affected by (-)-epigallocatechin 3-gallate [PMID 32512070]; 2-palmitoylglycerol [PMID 37199045]; benzo[a]pyrene [PMID 27901495].